N,N-dimethylaniline N-oxide (Homo sapiens): relations recorded in HumanCyc
The pairs below are inferred automatically from reactions and complexes. Any citations are for those, not for the pair itself.

N,N-dimethylaniline N-oxide is produced from N,N-dimethylaniline.